Reaction: hydrogencarbonate [side 1] + (4E,15E)-bilirubin IXalpha C8-beta-D-glucuronoside [side 2] + Glutathionyl-leuc4 [side 1] = hydrogencarbonate [side 2] + (4E,15E)-bilirubin IXalpha C8-beta-D-glucuronoside [side 1] + Glutathionyl-leuc4 [side 2]
Mass and charge balanced. Transport between compartments.
Compounds:
- hydrogencarbonate (MNXM1094693; chebi:17544), CHO3, charge -1, SMILES [H]OC(=O)[O-]
- (4E,15E)-bilirubin IXalpha C8-beta-D-glucuronoside (MNXM1103949; chebi:57767), C39H42N4O12, charge -2, SMILES C=CC1=C(C)/C(=C\C2=C(C)C(CCC(=O)[O-])=C(CC3=C(CCC(=O)O[C@@H]4O[C@H](C(=O)[O-])[C@@H](O)[C@H](O)[C@H]4O)C(C)=C(/C=C4/NC(=O)C(C)=C4C=C)N3)N2)NC1=O
- Glutathionyl-leuc4 (MNXM162246; biggM:HC02199)

The same reaction in each source database:
- BiGG: Bicarbonate [extracellular] + Bilirubin monoglucuronide [cytosol] + Glutathionyl-leuc4 [extracellular] = Bicarbonate [cytosol] + Bilirubin monoglucuronide [extracellular] + Glutathionyl-leuc4 [cytosol]

Names: Resistance-Nodulation-Cell Division (RND)
EC numbers: 2.A.60.1.5
Source identifiers: BiGG r2254
MetaNetX MNXR106151
